The Putative K+ Channel Protein (K+Ch) Family (TC 9.B.310)
==========================================================

Transporter Classification Database family. Class 9: Incompletely Characterized Transport Systems; subclass 9.B: Putative transport proteins. 4 transport systems.

9.B.310.1.1  Putative K+ channel protein of 100 aas and 2 TMSs. Evidence has been presented that this protein may have K+ channel activity (Greiner et al. 2018).
Example: K+ channel of chlorovirus NY-2A
Substrates: potassium(1+)
Protein: YP_001497468.1 - hypothetical protein NY2A_B272L - Paramecium bursaria Chlorella virus NY2A - 2 TMS

9.B.310.1.2  Uncharacterized protein of 79 aas and 2 TMSs
Example: UP of Candidatus Woesearchaeota archaeon CG1_02_33_12 (groundwater metagenome)
Protein: OIO61584.1 - hypothetical protein AUJ83_04565 - Candidatus Woesearchaeota archaeon CG1_02_33_12 - 2 TMS

9.B.310.1.3  Uncharacterized protein of 78 aas and 2 TMSs.
Example: UP of Candidatus Micrarchaeota archaeon
Protein: OGI12608.1 - hypothetical protein A3K64_00935 - Candidatus Micrarchaeota archaeon RBG_16_36_9 - 2 TMS

9.B.310.1.4  Uncharacterized protein of 73 aas and 2 TMSs.
Example: UP of Orenia marismortui
Protein: WP_018247222.1 - hypothetical protein - Orenia marismortui - 2 TMS